Organism: Homo sapiens
Source: PhosphoSitePlus regulatory sites

Modified sites with a known effect (3):
- S5 phosphorylation: ___MKAFsPVRSVRK | function: molecular association, regulation; protein stabilization; ubiquitination | process: cell cycle regulation; cell growth, inhibited; transcription, altered | protein binding: APC (disrupted) | note: inhibits ubiquitination | PMID 26756672; 35440621
- S14 phosphorylation: VRSVRKNsLSDHSLG | function: protein stabilization | process: cell growth, inhibited | PMID 26756672
- T27 phosphorylation: LGISRSKtPVDDPMS | function: protein stabilization | process: cell growth, inhibited | PMID 26756672

Protein: ID2 (inhibitor of DNA binding 2)
Protein type: DNA-binding; Transcription, coactivator/corepressor
UniProt: Q02363
